Reaction: nitric oxide + NADP(+) + L-citrulline = O2 + NADPH + L-arginine
Not balanced or not checked.
Compounds:
- nitric oxide (MNXM1107902; chebi:16480), NO, charge 0, SMILES [N]=O
- NADP(+) (MNXM5; chebi:58349), C21H25N7O17P3, charge -3, SMILES NC(=O)C1=CC=C[N+]([C@@H]2O[C@H](COP(=O)([O-])OP(=O)([O-])OC[C@H]3O[C@@H](N4C=NC5=C4N=CN=C5N)[C@H](OP(=O)([O-])[O-])[C@@H]3O)[C@@H](O)[C@H]2O)=C1
- L-citrulline (MNXM732471; chebi:57743), C6H13N3O3, charge 0, SMILES NC(=O)NCCC[C@H]([NH3+])C(=O)[O-]
- O2 (MNXM735438; chebi:15379), O2, charge 0, SMILES O=O
- NADPH (MNXM738702; chebi:57783), C21H26N7O17P3, charge -4, SMILES NC(=O)C1=CN([C@@H]2O[C@H](COP(=O)([O-])OP(=O)([O-])OC[C@H]3O[C@@H](N4C=NC5=C4N=CN=C5N)[C@H](OP(=O)([O-])[O-])[C@@H]3O)[C@@H](O)[C@H]2O)C=CC1
- L-arginine (MNXM739527; chebi:32682), C6H15N4O2, charge 1, SMILES NC(=[NH2+])NCCC[C@H]([NH3+])C(=O)[O-]

The same reaction in each source database:
- BiGG: L-Citrulline + 2 H+ + Nicotinamide adenine dinucleotide phosphate + Nitric oxide = L-Arginine + Nicotinamide adenine dinucleotide phosphate - reduced + O2 O2
- ModelSEED: NADPH + O2 + L-Arginine = NADP + 3 H+ + Citrulline + NO

Names: Nitric-oxide synthase; L-arginine,NADPH:oxygen oxidoreductase (nitric-oxide-forming); L-Arginine,NADPH:oxygen oxidoreductase (nitric-oxide-forming); NADPH-diaphorase; NITRIC-OXIDE-SYNTHASE-RXN.c; NO synthase; endothelium-derived relaxation factor-forming enzyme; endothelium-derived relaxing factor synthase; nitric oxide synthetase; nitric-oxide synthase; nitric-oxide synthase (NADPH)
EC numbers: 1.14.13.39 (nitric-oxide synthase (NADPH))
Source identifiers: BiGG NOS, ModelSEED rxn05859
MetaNetX MNXR191151
